thiosulfate oxidation II (via tetrathionate)

Organisms with evidence: Acidianus ambivalens, Acidithiobacillus ferrooxidans, Metallosphaera cuprina
Source: MetaCyc
The source copy stores no step order; order and directions below are inferred from shared metabolites.

Identifier: PWY-5303
Pathway class: Aerobic Respiration; Thiosulfate Oxidation
Part of: superpathway of sulfur oxidation (Acidianus ambivalens)
Expected taxonomic range: Bacteria; Thermoprotei
References: PMID 15178473, 25122768, 15306018, 12855721

Summary:
General Background

Like fermentation, respiration is a process by which electrons are passed from an electron donor to a terminal electron acceptor. However, in respiration the electrons do not pass directly from the donor to the acceptor. Instead, they pass a number of membrane-bound electron carriers that function as a transport chain, passing the electrons from one to another in steps that follow the electrochemical gradients between the electron donor and the acceptor.

Each oxidized member of the electron transfer chain (which can be a flavoprotein, an electron-transfer quinone, a cytochrome, or other type of electron carrier) can be reduced by the reduced form of the preceding member, and the electrons flow through the chain all the way to the terminal acceptor, which could be oxygen in the case of aerobic respiration, or another type of molecule in anaerobic respiration.

Known terminal acceptors include organic compounds ( fumarate, dimethyl sulfoxide, or trimethylamine N-oxide), or inorganic compounds ( nitrate, nitrite, nitrous oxide, chlorate, perchlorate, oxidized manganese ions, ferric iron, gold, selenate, arsenate, sulfate and elemental sulfur).

During the process of electron transfer, a proton gradient is formed across the membrane due to three potential processes:

1. The use of some of the energy associated with the electron transfer for active pumping of protons out of the cell.

2. Exporting protons out of the cell during electron-to-hydrogen transfers.

3. Scalar reactions that consume protons inside the cell, or produce them outside the cell, without actually moving a proton from one compartment to another.

Upon passage of protons back into the cytoplasm, they drive multisubunit ATP synthase enzymes that generate ATP.

About This Pathway

The thermoacidophilic archaeon Acidianus ambivalens produces thiosulfate as one of the products of the initial step of the elemental sulfur oxidation pathway, catalyzed by sulfur oxygenase reductase (see superpathway of sulfur oxidation (Acidianus ambivalens)). Thiosulfate is then oxidized by the membrane-bound cytoplasmically oriented thiosulfate:quinone oxidoreductase (TQO) with quinone as electron acceptor, producing tetrathionate. The conversion of thiosulfate to tetrathionate is not limited to Acidianus ambivalens and is typical to acidophilic sulfur-oxidizing archaea, including those that do not possess a TQO enzyme, such as members of the Metallosphaera genus [PMID 25122768]. Thiosulfate is also generated in the bacterium Acidithiobacillus ferrooxidans [PMID 12855721, 15178473].

A study of the archaeon Metallosphaera cuprina Ar-4 has shown that the tetrathionate that is formed reacts with a a DsrE3A thiosulfate-carrier protein, forming S-thiosulfonate modifications on two different L-cysteine residues. The thiosulfonates are then transferred to an L-cysteine residue of a TusA sulfur-carrier protein [PMID 25122768]. The exact path of further oxidation is still not known.

Reaction steps:
1. a [TusA]-L-cysteine-S-thiosulfonate + 3 H2O + an oxidized unknown electron carrier => a [TusA]-L-cysteine + 2 sulfite + 3 H+ + a reduced unknown electron carrier (RXN-17802)
   no enzyme is linked to this step in the database
   follows step 2
2. a [DsrE3A thiosulfate-carrier protein]-L-cysteine-S-thiosulfonate + a [TusA]-L-cysteine => a [TusA]-L-cysteine-S-thiosulfonate + a [DsrE3A thiosulfate-carrier protein]-L-cysteine (EC 2.8.1.-; RXN-16433)
   enzyme: thiosulfate transferase [Metallosphaera cuprina], encoded by tusA (F4G0D8)
   follows step 4
3. 2 thiosulfate + a quinone => tetrathionate + a quinol (EC 1.8.5.2; 1.8.5.2-RXN)
   enzyme: thiosulphate:quinone oxidoreductase [Acidianus ambivalens], encoded by doxA (P97224) + doxD (P97207); inhibited by metabisulfite, dithionite, sulfite, Triton X-100
4. 2 [DsrE3A thiosulfate-carrier protein]-L-cysteine + tetrathionate + an oxidized unknown electron carrier => 2 [DsrE3A thiosulfate-carrier protein]-L-cysteine-S-thiosulfonate + a reduced unknown electron carrier (EC 2.8.1.-; RXN-16432)
   enzyme: tetrathionate:protein L-cysteine thiosulfate transferase [Metallosphaera cuprina], encoded by dsrE3A (F4G1H3)
   follows step 2

Genes (4): tusA, doxA, doxD, dsrE3A
